EC 3.4.24.B7: matrix metalloproteinase-26 (BRENDA) (part 2 of 2)
Reaction: proteolytic degradation of proteins

Source tissue (continued):
- ovary cancer cell (no elevated MMP-26 expression level); Homo sapiens [Zhao 2009]
- OVCAR-3 cell; Homo sapiens [Li 2004]
- OVCAR-4 cell; Homo sapiens [Li 2004]
- OVCAR-5 cell; Homo sapiens [Li 2004]
- OVCAR-8 cell; Homo sapiens [Li 2004]
- pancreas; Homo sapiens [Zhao 2009]
- pancreatic adenocarcinoma cell (patients with metastatic lymph nodeshave increased expression of MMP-26 in tumor samples); Homo sapiens [Bister 2007]
- pancreatic cancer cell; Homo sapiens [Zhao 2009]
- PC-3 cell; Homo sapiens [Deng 2010]
- PC-3M cell; Homo sapiens [Deng 2010]
- placenta (gene expression); Homo sapiens [Uria 2000]
- plasma (from control and preeclamptic umbilical cord blood); Homo sapiens [Galewska 2010]
- polymorphonuclear leukocyte (matrix metalloproteinase-26 is associated with macrophages and polymorphonuclear leukocytes); Homo sapiens [Li 2004]
- prostate; Homo sapiens [Zhao 2009]
- prostate (gene expression); Homo sapiens [Marchenko 2001]
- prostate adenocarcinoma cell (gene expression); Homo sapiens [Uria 2000]
- prostate cancer cell (elevated MMP-26 expression level); Homo sapiens [Zhao 2009]
- prostate cancer cell (gene expression); Homo sapiens [Marchenko 2001]
- prostate cancer cell (malignant prostate tumor. Higher MMP-26 expression in high-grade prostatic intraepithelial neoplasia and cancer, compared to non-neoplastic acini. The expression level is highest in high-grade prostatic intraepithelial neoplasia, but declines in invasive cancer in the same tissue. MMP-26 may play an important role in the initial conversion of prostate cancer cells to an invasive phenotype); Homo sapiens [Lee 2006]
- rectal cancer cell; Homo sapiens [Zhao 2009]
- rectum; Homo sapiens [Zhao 2009]
- serum (from control and preeclamptic umbilical cord blood); Homo sapiens [Galewska 2010]
- skeletal muscle (fetal, gene expression); Homo sapiens [Marchenko 2001]
- skin; Homo sapiens [Zhao 2009]
- skin (MMP-26 may participate in stromal remodelling and regulation of inflammation in various skin disorders, such as granulomatous diseases or actinic damage); Homo sapiens [Skoog 2006]
- SKOV-3 cell; Homo sapiens [Li 2004]
- small intestine (gene expression); Homo sapiens [Marchenko 2001]
- smooth muscle cell (from coronary artery or from prostate tissue and associated blood vessels); Homo sapiens [Zhao 2009]
- spleen (gene expression); Homo sapiens [Marchenko 2001]
- squamous cell carcinoma cell (MMP-26 is expressed in grade I and II squamous cell cancer. It is not present in dedifferentiated grade III tumors. MMP-26 becomes downregulated during histological dedifferentiation of squamous cell cancer cells); Homo sapiens [Ahokas 2005]
- squamous cell carcinoma cell (MMP-26 is present more frequently in squamous cell carcinomas of immunosuppressed compared with immunocompetent patients. Stromal staining for MMP-26 in elastic fibers and endothelial cells does not differ between the groups); Homo sapiens [Kuivanen 2009]
- stomach; Homo sapiens [Zhao 2009]
- SW-1353 cell (chondrosarcoma cell line); Homo sapiens [Xu 2015]
- SW-480 cell (colorectal adenocarcinoma, gene expression); Homo sapiens [Uria 2000]
- T-47D cell; Homo sapiens [Li 2004]
- testis (gene expression); Homo sapiens [Marchenko 2001]
- thymus (fetal, gene expression); Homo sapiens [Marchenko 2001]
- thyroid cancer cell; Homo sapiens [Zhao 2009]
- thyroid gland; Homo sapiens [Zhao 2009]
- trophoblast; Homo sapiens [Liu 2010]
- U-251 MG cell; Homo sapiens [Deng 2010]
- umbilical cord; Homo sapiens [Galewska 2010]
- uterine endometrium (MMP-26 mRNA is evenly distributed in all glandular epithelial cells and luminal epithelial cells but is absent in the stroma. The amount of MMP-26 mRNA is greater in samples at day 5 in an artificial cycle of progesterone addition than at day 7 in an artificial cycle of progesterone addition); Homo sapiens [Pilka 2006]
- uterus (gene expression); Homo sapiens [Uria 2000, Park 2000]
- uterus (localized to the luminal and glandular epithelium at proestrus and estrus. The expression level is decreased significantly from metestrus to dioestrus. During pre-implantation period, MMP-26 mRNA is predominantly expressed in luminal and glandular epithelium at much higher level. It switches to stroma during peri-implantation period and also appears in the blastocysts and the implantation sites. MMP-26 might play a role in the cycling changes of mouse uterus during the estrous cycle and embryo implantation); Mus musculus [Liu 2005]
- ZR-75-1 cell; Homo sapiens [Li 2004]

Post-translational modification:
- MMP-26 is only active after treatement with reducing agents; Homo sapiens [Galewska 2010]
- no activation of the proform by organomercurial treatment; Homo sapiens [Marchenko 2002]
- glycoprotein (2 N-glycosylation sites at residues 64 and 133); Homo sapiens [Uria 2000]
- glycoprotein two (N64, N221) of the three possible N-glycosylation sites in MMP-26 are N-glycosylated, and N-glycosylation is not required for ER localization; Homo sapiens [Zhang 2019]
- proteolytic modification (MMP-26 autoactivates); Homo sapiens [Park 2010]
- proteolytic modification (autoactivation by autocleavage of the proform at sequence Lys-Lys-Gln59-Gln60-Phe-His, His81 plays a significant role in functional modification); Homo sapiens [Marchenko 2002]
- proteolytic modification (autocatalytically activated in cells and tissues); Homo sapiens [Li 2004]
- proteolytic modification (propeptides sequence PHCGVPDGSD); Homo sapiens [Park 2000]
- proteolytic modification (two of the major autolytic sites are Leu49/-Thr50 and Ala75/-Leu76, which still left the cysteine switch sequence intact); Homo sapiens [Park 2002]

Variants:
- D114A (mutant enzyme shows high rates of fluorescent synthetic peptide hydrolysis); Homo sapiens [Lee 2007]
- D114A (mutation induces enhanced affinity for the Ca2+ ion or an irreversible loss of enzymatic activity triggered by low-affinity calcium binding respectively); Homo sapiens [Lee 2007]
- D165A (very low rates of hydrolysis that are less than 5% of that seen for wild-type MMP-26); Homo sapiens [Lee 2007]
- E191A (very low rates of hydrolysis that are less than 5% of that seen for wild-type MMP-26); Homo sapiens [Lee 2007]
- E209A (inactive mutant enzyme); Homo sapiens [Lee 2007]
- exchanging residues 88-123 of secretory MMP-7 with the same region in MMP-26 causes localization of this MMP-7 construct to the ER; Homo sapiens [Zhang 2019]
- H81R (mutation restores the conventional cysteine-switch in the prodomain but fails to induce the cysteine-swich activation); Homo sapiens [Marchenko 2002]
- K189E (calcium-independent high invasiveness is observed in the K189E mutant MDA-MB-231 cell line); Homo sapiens [Lee 2007]
- K189E (mutant enzyme shows high rates of fluorescent synthetic peptide hydrolysis); Homo sapiens [Lee 2007]
- K189E (mutation induces enhanced affinity for the Ca2+ ion or an irreversible loss of enzymatic activity triggered by low-affinity calcium binding respectively); Homo sapiens [Lee 2007]
- V184D (mutant enzyme shows high rates of fluorescent synthetic peptide hydrolysis); Homo sapiens [Lee 2007]

Subunits:
- minimal domain organization; Homo sapiens [Uria 2000]
- structure modeling; Homo sapiens [Marchenko 2002]
- the prodomain of MMP-26 is necessary for proper folding of the enzyme. Homology-modeling of the structure of the MMP-26 catalytic domain, overview; Homo sapiens [Park 2010]
- x * 19000, SDS-PAGE of catalytic form, x * 28000, SDS-PAGE of His-tagged proform; Homo sapiens [Mu 2013]
- x * 28000, proform, SDS-PAGE; Homo sapiens [Marchenko 2002]
- x * 28000, recombinant zymogen, SDS-PAGE; Homo sapiens [Park 2000]

Molecular weight:
- 19000 Da (x * 19000, SDS-PAGE of catalytic form, x * 28000, SDS-PAGE of His-tagged proform); Homo sapiens [Mu 2013]
- 28000 Da (x * 19000, SDS-PAGE of catalytic form, x * 28000, SDS-PAGE of His-tagged proform); Homo sapiens [Mu 2013]
- 28000 Da (x * 28000, proform, SDS-PAGE); Homo sapiens [Marchenko 2002]
- 28000 Da (x * 28000, recombinant zymogen, SDS-PAGE); Homo sapiens [Park 2000]
- 29000 Da (proenzyme, SDS-PAGE); Homo sapiens [Li 2004]

pH optimum:
- 6.8 (assay at); Homo sapiens [Marchenko 2001]
- 7.4 (assay at); Homo sapiens [Galewska 2010]
- 7.5 (assay at); Homo sapiens [Park 2000, Park 2010]
- 7.6 (assay at); Homo sapiens [Uria 2000]

Temperature optimum:
- 25 °C (assay at); Homo sapiens [Park 2000, Park 2010]
- 37 °C (assay at); Homo sapiens [Uria 2000, Marchenko 2002, Galewska 2010]
- 37 °C (assay at, except for the assay with collagen as substrate at 25°C); Homo sapiens [Marchenko 2001]

Thermal stability:
- high-affinity calcium binding protects MMP-26 against thermal denaturation; Homo sapiens [Lee 2007]

Cloning:
- DNA and amino acid sequence determination and analysis, chromosomal mapping to the short arm of chromosome 11 around 11p15, expression in Escherichia coli as His-tagged protein; Homo sapiens [Uria 2000]
- DNA and amino acid sequence determination and analysis, chromosome mapping to 11p15.3, expression of the enzymes catalytic domain in Escherichia coli BL21 (DE3); Homo sapiens [Marchenko 2001]
- DNA sequence determination and analysis, expression of the zymogen in Escherichia coli; Homo sapiens [Park 2000]
- expression in Brevibacillus choshinensis; Homo sapiens [Mu 2013]
- expression in Escherichia coli. Human breast cancer cell line, MDA-MB-231, transfected with wild-type MMP-26 cDNA shows a calcium-dependent invasive potential when compared with controls that were transfected with an inactive form of MMP-26 (E209A); Homo sapiens [Lee 2007]
- expression in HeLa cell, HEK-293T cell; Homo sapiens [Zhang 2019]
- expression of proenzyme MMP-26 in Escherichia coli; Homo sapiens [Li 2004]
- expression of proMMP-26 in Escherichia coli in inclusion bodies; Homo sapiens [Park 2010]
- MMP-26 real-time PCR expression analysis; Homo sapiens [Liu 2010]
- transfection of MCF-7 cells; Homo sapiens [Yang 2012]
- U251 cells wae transfected with a proMMP-26 cDNA encoding vector, establishment of an MMP-26 overexpressing U251 cell model, overview; Homo sapiens [Deng 2010]

Purification:
- recombinant catalytic domain from inclusion bodies expressed in Escherichia coli; Homo sapiens [Marchenko 2001]
- recombinant from Escherichia coli, to homogeneity; Homo sapiens [Park 2000]
- recombinant His-tagged protein from Escherichia coli; Homo sapiens [Uria 2000]
- recombinant protein; Homo sapiens [Mu 2013]
- recombinantly expressed proenzyme; Homo sapiens [Li 2004]

Renaturation:
- recombinant zymogen from inclusion bodies expressed in Escherichia coli, partial activation of th proform during refolding; Homo sapiens [Park 2000]
- refolding of recombinant catalytic domain from inclusion bodies expressed in Escherichia coli; Homo sapiens [Marchenko 2001]
- refolding of recombinant protein from inclusion bodies expressed in Escherichia coli; Homo sapiens [Uria 2000]
- solubilization of recombinant proMMP-26 from Escherichia coli inclusion bodies by 8 M urea, followed by dialysis against 4 M urea, 1 mM DTT, and 50 mM HEPES or Tricine at pH 7.5 for at least 1 h, and then folded by dialysis against buffer containing 50 mM Hepes, 0.2 M, NaCl, 10 mM CaCl2, 20 lM ZnSO4, and 0.05% Brij-35 at pH 7.5 for 12 h three times, MMP-26 autoactivates; Homo sapiens [Park 2010]

Application:
- diagnostics (MMP-26 is a putative early biomarker for human carcinomas); Homo sapiens [Park 2010]
- medicine (MMP-26 is a valuable cancer marker, that contributers favorably to the survival of the estrogen receptor alpha/beta-positive cohort of breast cancer patients); Homo sapiens [Savinov 2006]
- medicine (MMP-26 may play an integral role during the conversion of HGPIN to invasive cancer and may also serve as marker for early prostate cancer diagnosis); Homo sapiens [Lee 2006]
- medicine (expression of matrilysin-2 is significantly correlated with nuclear beta-catenin expression and MMP-9 expression. Patients with matrilysin-2-positive cancer have significantly shorter overall and disease-free survival periods than those with matrilysin-2 negative cancer. Matrilysin-2 expression retains its significant predictive value for overall and disease-free survival in multivariate analysis. Patients with concomitant expression of matrilysin-2 and MMP-9 have the worst prognosis); Homo sapiens [Yamamoto 2004]
- medicine (matrix metalloproteinase MMP26 level is significantly higher in the resected chondrosarcoma than in the adjacent healthy chondral tissue from patients. Overexpression of MMP26 in SW-1353 cells increases cell invasiveness, while inhibition of MMP26 decreases cell invasiveness. Inhibition of Wnt signaling significantly decreases the effect of MMP26 on cancer cell invasion. A strong correlation is detected between MMP26 levels and the ratio of phosphorylated/total beta-catenin in chondrosarcoma from the patients); Homo sapiens [Xu 2015]
- medicine (matrix metalloproteinase-26 is a marker of melanomas and estrogen-dependent carcinomas); Homo sapiens [Li 2004]
- medicine (slight, but significant, downregulation of MMP-26 in more degenerated intervertebral discs (Thompson grades III, IV and V) compared to healthier discs, while both TGF-beta and latent transforming growth factor-beta binding protein 2 are significantly and strongly upregulated); Homo sapiens [Gruber 2011]
- synthesis (use of Brevibacillus choshinensis as the host system for the soluble and active expression of MMP26. The enzyme is secreted in soluble form in the supernatant of cell culture medium. The yields of purified proform of MMP26 and catalytic form of MMP-26 are 12 and 18 mg/L, respectively, with high purity and homogeneity. Both pro- and catalytic form show gelatin zymography activity and the purified catalytic form has high enzymatic activity against DQ-gelatin substrate. Expression using several widely used expression vectors in Escheriochia coli cells results in insoluble expressions or soluble expressions with little catalytic activity); Homo sapiens [Mu 2013]

Names used:
- MMP-26 is a member of the MMP family; Homo sapiens [Deng 2010]
- endometase; Homo sapiens [Uria 2000, Park 2000, Park 2003, Emingil 2006, Park 2010, Zhao 2009, Deng 2010, Liu 2010, Gruber 2011]
- endometase/matrilysin-2; Homo sapiens [Park 2003, Lee 2007]
- M10.029 (Merops-ID); Homo sapiens [Marchenko 2001, Uria 2000, Park 2000, Marchenko 2002, Park 2003]
- matrilysin 2; Homo sapiens [Park 2010]
- matrilysin-2; Homo sapiens [Yamamoto 2004, Souza Freitas 2009, Zhao 2009, Kuivanen 2009, Deng 2010, Liu 2010, Gruber 2011]
- matrilysis-2/MMP-26; Homo sapiens [Emingil 2006]
- matrix metalloproteinase-26; Homo sapiens [Marchenko 2001, Uria 2000, Park 2000, Park 2003, Pilka 2006, Mellanen 2006]
- metalloproteinases-26; Homo sapiens [Bister 2007]
- MMP-26; Homo sapiens, Mus musculus [Marchenko 2001, Uria 2000, Park 2000, Marchenko 2002, Park 2002, Park 2003, Li 2004, Savinov 2006, Yamamoto 2004, Marchenko 2004, Liu 2005, Lee 2007, Lee 2006, Skoog 2006, Pilka 2006, Mellanen 2006, Bister 2007, Ahokas 2006, Park 2010, Galewska 2010, Souza Freitas 2009, Zhao 2009, Li 2009, Kuivanen 2009, Deng 2010]
- MMP-26; further papers [Liu 2010, Gruber 2011, Zhang 2011]
- MMP-26/endometase/matrilysin-2; Homo sapiens [Park 2003]

References:
[Marchenko 2001] Marchenko, G.N.; Ratnikov, B.I.; Rozanov, D.V.; Godzik, A.; Deryugina, E.I.; Strongin, A.Y. Characterization of matrix metalloproteinase-26, a novel metalloproteinase widely expressed in cancer cells of epithelial origin (2001), Biochem. J., 356, 705-718.
[Uria 2000] Uria, J.A.; Lopez-Otin, C. Matrilysin-2, a new matrix metalloproteinase expressed in human tumors and showing the minimal domain organization required for secretion, latency, and activity (2000), Cancer Res., 60, 4745-4751.
[Park 2000] Park, H.I.; Ni, J.; Gerkema, F.E.; Liu, D.; Belozerov, V.E.; Sang, Q.X. Identification and characterization of human endometase (Matrix metalloproteinase-26) from endometrial tumor (2000), J. Biol. Chem., 275, 20540-20544.
[Marchenko 2002] Marchenko, N.D.; Marchenko, G.N.; Strongin, A.Y. Unconventional activation mechanisms of MMP-26, a human matrix metalloproteinase with a unique PHCGXXD cysteine-switch motif (2002), J. Biol. Chem., 277, 18967-18972.
[Park 2002] Park, H.I.; Turk, B.E.; Gerkema, F.E.; Cantley, L.C.; Sang, Q.X. Peptide substrate specificities and protein cleavage sites of human endometase/matrilysin-2/matrix metalloproteinase-26 (2002), J. Biol. Chem., 277, 35168-35175.
[Park 2003] Park, H.I.; Jin, Y.; Hurst, D.R.; Monroe, C.C.; Lee, S.; Schwartz, M.A.; Sang, Q.X. The intermediate S1' pocket of the endometase/matrilysin-2 active site revealed by enzyme inhibition kinetic studies, protein sequence analyses, and homology modeling (2003), J. Biol. Chem., 278, 51646-51653.
[Li 2004] Li, W.; Savinov, A.Y.; Rozanov, D.V.; Golubkov, V.S.; Hedayat, H.; Postnova, T.I.; Golubkova, N.V.; Linli, Y.; Krajewski, S.; Strongin, A.Y. Matrix metalloproteinase-26 is associated with estrogen-dependent malignancies and targets alpha1-antitrypsin serpin (2004), Cancer Res., 64, 8657-8665.
[Savinov 2006] Savinov, A.Y.; Remacle, A.G.; Golubkov, V.S.; Krajewska, M.; Kennedy, S.; Duffy, M.J.; Rozanov, D.V.; Krajewski, S.; Strongin, A.Y. Matrix metalloproteinase 26 proteolysis of the NH2-terminal domain of the estrogen receptor beta correlates with the survival of breast cancer patients (2006), Cancer Res., 66, 2716-2724.
[Yamamoto 2004] Yamamoto, H.; Vinitketkumnuen, A.; Adachi, Y.; Taniguchi, H.; Hirata, T.; Miyamoto, N.; Nosho, K.; Imsumran, A.; Fujita, M.; Hosokawa, M.; Hinoda, Y.; Imai, K. Association of matrilysin-2 (MMP-26) expression with tumor progression and activation of MMP-9 in esophageal squamous cell carcinoma (2004), Carcinogenesis, 25, 2353-2360.
[Marchenko 2004] Marchenko, N.D.; Marchenko, G.N.; Weinreb, R.N.; Lindsey, J.D.; Kyshtoobayeva, A.; Crawford, H.C.; Strongin, A.Y. beta-Catenin regulates the gene of MMP-26, a novel metalloproteinase expressed both in carcinomas and normal epithelial cells (2004), Int. J. Biochem. Cell Biol., 36, 942-956.
[Ahokas 2005] Ahokas, K.; Skoog, T.; Suomela, S.; Jeskanen, L.; Impola, U.; Isaka, K.; Saarialho-Kere, U. Matrilysin-2 (matrix metalloproteinase-26) is upregulated in keratinocytes during wound repair and early skin carcinogenesis (2005), J. Invest. Dermatol., 124, 849-856.
[Liu 2005] Liu, G.; Zhang, X.; Lin, H.; Li, Q.; Wang, H.; Ni, J.; Amy Sang, Q.X.; Zhu, C. Expression of matrix metalloproteinase-26 (MMP-26) mRNA in mouse uterus during the estrous cycle and early pregnancy (2005), Life Sci., 77, 3355-3365.
[Lee 2007] Lee, S.; Park, H.I.; Sang, Q.X. Calcium regulates tertiary structure and enzymatic activity of human endometase/matrilysin-2 and its role in promoting human breast cancer cell invasion (2007), Biochem. J., 403, 31-42.
[Lee 2006] Lee, S.; Desai, K.K.; Iczkowski, K.A.; Newcomer, R.G.; Wu, K.J.; Zhao, Y.; Tan, W.W.; Roycik, M.D.; Sang, Q.A. Coordinated peak expression of MMP-26 and TIMP-4 in preinvasive human prostate tumor (2006), Cell Res., 16, 750-758.
[Skoog 2006] Skoog, T.; Ahokas, K.; Orsmark, C.; Jeskanen, L.; Isaka, K.; Saarialho-Kere, U. MMP-21 is expressed by macrophages and fibroblasts in vivo and in culture (2006), Exp. Dermatol., 15, 775-783.
[Pilka 2006] Pilka, R.; Oborna, I.; Lichnovsky, V.; Havelka, P.; Fingerova, H.; Eriksson, P.; Hansson, S.; Casslen, B. Endometrial expression of the estrogen-sensitive genes MMP-26 and TIMP-4 is altered by a substitution protocol without down-regulation in IVF patients (2006), Hum. Reprod., 21, 3146-3156.
[Mellanen 2006] Mellanen, L.; Lahdevirta, J.; Tervahartiala, T.; Meurman, J.H.; Sorsa, T. Matrix metalloproteinase-7, -8, -9, -25, and -26 and CD43, -45, and -68 cell-markers in HIV-infected patients saliva and gingival tissue (2006), J. Oral Pathol. Med., 35, 530-539.
[Emingil 2006] Emingil, G.; Kuula, H.; Sorsa, T.; Atilla, G. Gingival crevicular fluid matrix metalloproteinase-25 and -26 levels in periodontal disease (2006), J. Periodontol., 77, 664-671.
[Bister 2007] Bister, V.; Skoog, T.; Virolainen, S.; Kiviluoto, T.; Puolakkainen, P.; Saarialho-Kere, U. Increased expression of matrix metalloproteinases-21 and -26 and TIMP-4 in pancreatic adenocarcinoma (2007), Mod. Pathol., 20, 1128-1140.
[Ahokas 2006] Ahokas, K.; Karjalainen-Lindsberg, M.L.; Sihvo, E.; Isaka, K.; Salo, J.; Saarialho-Kere, U. Matrix metalloproteinases 21 and 26 are differentially expressed in esophageal squamous cell cancer (2006), Tumour Biol., 27, 133-141.
[Park 2010] Park, H.I.; Lee, S.; Ullah, A.; Cao, Q.; Sang, Q.X. Effects of detergents on catalytic activity of human endometase/matrilysin 2, a putative cancer biomarker (2010), Anal. Biochem., 396, 262-268.
[Galewska 2010] Galewska, Z.; Romanowicz, L.; Jaworski, S.; Ba?kowski, E. Matrix metalloproteinases, MMP-7 and MMP-26, in plasma and serum of control and preeclamptic umbilical cord blood (2010), Eur. J. Obstet. Gynecol. Reprod. Biol., 150, 152-156.
[Souza Freitas 2009] Souza Freitas, V.; Ferreira de Araujo, C.R.; Alves, P.M.; de Souza, L.B.; Galvao, H.C.; de Almeida Freitas, R. Immunohistochemical expression of matrilysins (MMP-7 and MMP-26) in ameloblastomas and adenomatoid odontogenic tumors (2009), Oral Surg. Oral Med. Oral Pathol. Oral Radiol. Endod., 108, 417-424.
[Zhao 2009] Zhao, Y.G.; Xiao, A.Z.; Ni, J.; Man, Y.G.; Sang, Q.X. Expression of matrix metalloproteinase-26 in multiple human cancer tissues and smooth muscle cells (2009), Ai Zheng, 28, 1168-1175.
[Li 2009] Li, L.; Mei, T.H.; Zhou, X.D.; Zhang, X.G. Expression and clinical significance of matrix metalloproteinase (MMP)-26 protein in non-small cell lung cancer (2009), Ai Zheng, 28, 60-63.
[Kuivanen 2009] Kuivanen, T.; Jeskanen, L.; Kylloenen, L.; Isaka, K.; Saarialho-Kere, U. Matrix metalloproteinase-26 is present more frequently in squamous cell carcinomas of immunosuppressed compared with immunocompetent patients (2009), J. Cutan. Pathol., 36, 929-936.
[Deng 2010] Deng, Y.; Li, W.; Li, Y.; Yang, H.; Xu, H.; Liang, S.; Zhang, L.; Li, Y. Expression of Matrix Metalloproteinase-26 promotes human glioma U251 cell invasion in vitro and in vivo (2010), Oncol. Rep., 23, 69-78.
[Liu 2010] Liu, J.; Cao, B.; Li, Y.; Wu, X.; Wang, Y. GnRH I and II up-regulate MMP-26 expression through the JNK pathway in human cytotrophoblasts (2010), Reprod. Biol. Endocrinol., 8, 5.
[Gruber 2011] Gruber, H.E.; Hoelscher, G.L.; Ingram, J.A.; Hanley, E.N. Matrix metalloproteinase-26, a novel MMP, is constitutively expressed in the human intervertebral disc in vivo and in vitro (2011), Exp. Mol. Pathol., 92, 59-63.
[Zhang 2011] Zhang, Y.; Zhao, H.; Wang, Y.; Lin, Y.; Tan, Y.; Fang, X.; Zheng, L. Non-small cell lung cancer invasion and metastasis promoted by MMP-26 (2011), Mol. Med. Rep., 4, 1201-1209.
[Yang 2012] Yang, H.; Wang, Y.; Li, Y.; Zhang, L.; Deng, Y.; Qi, D.; Li, Y.; Li, W. Roles of matrix metalloproteinase-26 in the growth, invasion and angiogenesis of breast cancer (2012), Oncol. Lett., 4, 832-836.
[Mu 2013] Mu, T.; Liang, W.; Ju, Y.; Wang, Z.; Wang, Z.; Roycik, M.D.; Sang, Q.X.; Yu, D.; Xiang, H.; Fang, X. Efficient soluble expression of secreted matrix metalloproteinase 26 in Brevibacillus choshinensis (2013), Protein Expr. Purif., 91, 125-133.
[Xu 2015] Xu, X.; Ma, J.; Li, C.; Zhao, W.; Xu, Y. Regulation of chondrosarcoma invasion by MMP26 (2015), Tumour Biol., 36, 365-369.
[Zhang 2019] Zhang, G.; Zhang, J.; Li, X.; Meng, X.; Fang, X. Identification of the endoplasmic reticulum localization sequence and N-glycosylation of matrix metalloproteinase 26 (2019), RSC Adv., 9, 23053-23060 .